Organism: Mus musculus
Source: CORUM
Cell line: B-cell
Purification: pull down
Reference: PMID 12514734

Subunits (3):
- Blnk (B cell linker): B-cell linker protein
- Grb2 (growth factor receptor bound protein 2): Growth factor receptor-bound protein 2
- Lat2 (linker for activation of T cells family, member 2): Linker for activation of T-cells family member 2

Complex: Grb2-Lab-Blnk complex, BCR stimulated
LAB could be phosphorylated upon stimulation of splenocytes via the BCR by the Syk tyrosine kinase. LAB subsequently associates with Grb2, thereby recruiting Grb2 and Grb2-associated proteins to lipid rafts at the membrane. The authors propose that BLNK and LAB in B cells are a functionally equivalent pair to SLP-76 and LAT in T cells.
Functions: signaling; B cell mediated immunity; B cell differentiation; plasma membrane
